Curated chemical-gene interactions, Comparative Toxicogenomics Database
Organism: Mus musculus

The compound results in increased expression of mRNA:
- Cyp1a1, Gpx2, Mt1, Mt2, Nos2, Slc11a2, Sod1 (PMID 23503628)
- Cyp2a5, Hmox1 (PMID 20402460)

The compound results in decreased expression of mRNA:
- Hmox1, Ifng, Il1b, Nos2, Sod1, Tgfb1, Tnf (PMID 23503628)

The compound affects the localization of protein:
- Nfe2l2 (PMID 20402460)

Interactions in context:
- [[the compound results in increased abundance of Lead] co-treated with [sodium arsenite results in increased abundance of Arsenic]] results in increased expression of CASP3 protein (PMID 32179164)
- [[the compound results in increased abundance of Lead] which co-treated with methylmercuric chloride] results in increased expression of CASP3 protein (PMID 32179164)
- [[the compound results in increased abundance of Lead] co-treated with [sodium arsenite results in increased abundance of Arsenic]] results in increased expression of CAT protein (PMID 32179164)
- [[the compound results in increased abundance of Lead] which co-treated with methylmercuric chloride] results in increased expression of CAT protein (PMID 32179164)
- [the compound affects the localization of NFE2L2 protein] promotes the reaction [NFE2L2 protein binds to CYP2A5 promoter] (PMID 20402460)
- NFE2L2 protein affects the reaction [the compound results in increased expression of CYP2A5 mRNA] (PMID 20402460)
- decabromobiphenyl ether promotes the reaction [[the compound results in increased abundance of Lead] which results in increased expression of IFNG protein] (PMID 30836164)
- the compound inhibits the reaction [[IFNG protein co-treated with Lipopolysaccharides] promotes the reaction [NOS2 protein results in increased chemical synthesis of Nitric Oxide]] (PMID 8975779)
- the compound inhibits the reaction [[TNF protein co-treated with IFNG protein] results in increased chemical synthesis of Nitric Oxide] (PMID 8975779)
- [the compound results in increased abundance of Lead] which results in increased expression of IFNG protein (PMID 30836164)
- decabromobiphenyl ether promotes the reaction [[the compound results in increased abundance of Lead] which results in increased expression of IL10 protein] (PMID 30836164)
- [the compound results in increased abundance of Lead] promotes the reaction [decabromobiphenyl ether results in increased expression of IL10 protein] (PMID 30836164)
- [the compound results in increased abundance of Lead] which results in increased expression of IL10 protein (PMID 30836164)
- decabromobiphenyl ether promotes the reaction [[the compound results in increased abundance of Lead] which results in increased expression of IL17A protein] (PMID 30836164)
- [the compound results in increased abundance of Lead] promotes the reaction [decabromobiphenyl ether results in increased expression of IL17A protein] (PMID 30836164)
- [the compound results in increased abundance of Lead] which results in increased expression of IL17A protein (PMID 30836164)
- decabromobiphenyl ether promotes the reaction [[the compound results in increased abundance of Lead] which results in increased expression of IL4 protein] (PMID 30836164)
- [the compound results in increased abundance of Lead] which results in increased expression of IL4 protein (PMID 30836164)
- decabromobiphenyl ether promotes the reaction [[the compound results in increased abundance of Lead] which results in increased expression of IL6 protein] (PMID 30836164)
- [the compound results in increased abundance of Lead] which results in increased expression of IL6 protein (PMID 30836164)
- [[the compound results in increased abundance of Lead] co-treated with [sodium arsenite results in increased abundance of Arsenic]] results in increased expression of MAOA protein (PMID 32179164)
- [[the compound results in increased abundance of Lead] co-treated with [sodium arsenite results in increased abundance of Arsenic]] results in increased expression of MT1 protein (PMID 32179164)
- [[the compound results in increased abundance of Lead] which co-treated with methylmercuric chloride] results in increased expression of MT1 protein (PMID 32179164)
- [[the compound results in increased abundance of Lead] co-treated with [sodium arsenite results in increased abundance of Arsenic]] results in decreased expression of NEDD4 protein (PMID 32179164)
- [[the compound results in increased abundance of Lead] which co-treated with methylmercuric chloride] results in decreased expression of NEDD4 protein (PMID 32179164)
- [[the compound results in increased abundance of Lead] which co-treated with methylmercuric chloride] results in decreased expression of SEPTIN5 protein (PMID 32179164)
- [[the compound results in increased abundance of Lead] co-treated with [sodium arsenite results in increased abundance of Arsenic]] results in increased expression of SNRNP70 protein (PMID 32179164)
- [[the compound results in increased abundance of Lead] which co-treated with methylmercuric chloride] results in increased expression of SNRNP70 protein (PMID 32179164)
- [[the compound results in increased abundance of Lead] co-treated with [sodium arsenite results in increased abundance of Arsenic]] results in increased expression of SP1 protein (PMID 32179164)
- [[the compound results in increased abundance of Lead] which co-treated with methylmercuric chloride] results in increased expression of SP1 protein (PMID 32179164)
- decabromobiphenyl ether promotes the reaction [[the compound results in increased abundance of Lead] which results in increased expression of TNF protein] (PMID 30836164)
- [the compound results in increased abundance of Lead] promotes the reaction [decabromobiphenyl ether results in increased expression of TNF protein] (PMID 30836164)
- [the compound results in increased abundance of Lead] which results in increased expression of TNF protein (PMID 30836164)
- [[the compound results in increased abundance of Lead] co-treated with [sodium arsenite results in increased abundance of Arsenic]] results in increased expression of UBA1 protein (PMID 32179164)
- [[the compound results in increased abundance of Lead] which co-treated with methylmercuric chloride] results in increased expression of UBA1 protein (PMID 32179164)
- [[the compound results in increased abundance of Lead] co-treated with [sodium arsenite results in increased abundance of Arsenic]] results in increased expression of UCHL3 protein (PMID 32179164)
- [[the compound results in increased abundance of Lead] which co-treated with methylmercuric chloride] results in increased expression of UCHL3 protein (PMID 32179164)

Effects on cell and tissue processes:
- [[the compound results in increased abundance of Lead] co-treated with [sodium arsenite results in increased abundance of Arsenic]] results in increased apoptotic process, in Hippocampus, Neurons, Cell Line (PMID 32179164)
- [[the compound results in increased abundance of Lead] which co-treated with methylmercuric chloride] results in increased apoptotic process, in Hippocampus, Neurons, Cell Line (PMID 32179164)
- [the compound results in increased abundance of Lead] which results in decreased ATP biosynthetic process, in Testis, Mitochondria (PMID 31647946)
- the compound affects cellular response to lead ion, in Duodenum (PMID 23503628)
- the compound affects cellular response to lead ion, in Ileum (PMID 23503628)
- the compound affects cellular response to lead ion, in Colon (PMID 23503628)
- the compound affects inflammatory response, in Duodenum (PMID 23503628)
- the compound affects inflammatory response, in Ileum (PMID 23503628)
- the compound affects inflammatory response, in Colon (PMID 23503628)
- [the compound results in increased abundance of Lead] which affects maintenance of cell number, in CA1 Region, Hippocampal (PMID 30836164)
- [the compound results in increased abundance of Lead] which affects maintenance of cell number, in CA3 Region, Hippocampal (PMID 30836164)
- [[the compound results in increased abundance of Lead] which co-treated with decabromobiphenyl ether] affects maintenance of cell number, in CA1 Region, Hippocampal (PMID 30836164)
- [[the compound results in increased abundance of Lead] which co-treated with decabromobiphenyl ether] affects maintenance of cell number, in CA3 Region, Hippocampal (PMID 30836164)
- [the compound results in increased abundance of Lead] which affects male gonad development, in Testis (PMID 31647946)
- [the compound results in increased abundance of Lead] which results in decreased NADH dehydrogenase (ubiquinone) activity, in Testis, Mitochondria (PMID 31647946)
- [the compound results in increased abundance of Lead] which results in decreased peptidyl-lysine acetylation, in Testis (PMID 31647946)
- [the compound results in increased abundance of Lead] which results in decreased peptidyl-lysine acetylation, in Spermatogonia (PMID 31647946)
- [the compound results in increased abundance of Lead] which results in decreased peptidyl-lysine acetylation, in Seminiferous Tubules, Spermatozoa (PMID 31647946)
- [the compound results in increased abundance of Lead] which results in decreased peptidyl-lysine acetylation, in Spermatocytes (PMID 31647946)
- [the compound results in increased abundance of Lead] which results in decreased peptidyl-lysine acetylation, in Spermatids (PMID 31647946)
- [the compound results in increased abundance of Lead] which results in decreased peptidyl-lysine succinylation, in Testis (PMID 31647946)
- [the compound results in increased abundance of Lead] which results in decreased peptidyl-lysine succinylation, in Spermatogonia (PMID 31647946)
- [the compound results in increased abundance of Lead] which results in decreased peptidyl-lysine succinylation, in Seminiferous Tubules, Spermatozoa (PMID 31647946)
- [the compound results in increased abundance of Lead] which results in decreased pyruvate kinase activity, in Testis (PMID 31647946)
- [the compound results in increased abundance of Lead] which results in decreased reactive oxygen species biosynthetic process, in Testis, Mitochondria (PMID 31647946)
- the compound affects response to oxidative stress, in Duodenum (PMID 23503628)
- the compound affects response to oxidative stress, in Ileum (PMID 23503628)
- the compound affects response to oxidative stress, in Colon (PMID 23503628)
- [the compound results in increased abundance of Lead] promotes the reaction [decabromobiphenyl ether results in decreased social behavior] (PMID 30836164)
- [the compound results in increased abundance of Lead] which affects spermatogenesis, in Testis (PMID 31647946)
- [the compound results in increased abundance of Lead] which results in decreased succinate dehydrogenase (ubiquinone) activity, in Testis, Mitochondria (PMID 31647946)
- the compound affects transport, in Duodenum (PMID 23503628)
- the compound affects transport, in Ileum (PMID 23503628)
- the compound affects transport, in Colon (PMID 23503628)
- [the compound results in increased abundance of Lead] which results in decreased visual learning (PMID 30836164)

Compound: lead chloride (MeSH C029891)
